MNXR144569: UDP-glucose:glycogen 4-alpha-D-glucosyltransferase

Reaction: UDP = UDP-alpha-D-glucose
Not balanced or not checked.
Compounds:
- UDP (MNXM1102128; chebi:58223), C9H11N2O12P2, charge -3, SMILES O=C1C=CN([C@@H]2O[C@H](COP(=O)([O-])OP(=O)([O-])[O-])[C@@H](O)[C@H]2O)C(=O)N1
- UDP-alpha-D-glucose (MNXM1364019; chebi:58885), C15H22N2O17P2, charge -2, SMILES O=C1C=CN([C@@H]2O[C@H](COP(=O)([O-])OP(=O)([O-])O[C@H]3O[C@H](CO)[C@@H](O)[C@H](O)[C@H]3O)[C@@H](O)[C@H]2O)C(=O)N1
EC numbers: 2.4.1.11 (glycogen(starch) synthase); 2.4.1.12 (cellulose synthase (UDP-forming)); 2.4.1.168 (xyloglucan 4-glucosyltransferase); 2.4.1.183 (alpha-1,3-glucan synthase); 2.4.1.34 (1,3-beta-glucan synthase)

The same reaction in each source database:
- ModelSEED rxn05800 (UDP-glucose:glycogen 4-alpha-D-glucosyltransferase; R00292; UDPglucose:1,3-beta-D-glucan 3-beta-D-glucosyltransferase; UDPglucose:1,4-beta-D-glucan 4-beta-D-glucosyltransferase; UDPglucose:alpha-D-(1,3)-glucan 3-alpha-D-glucosyltransferase): UDP-glucose = UDP
- ModelSEED rxn17379 (UDP-glycogen synthase; Glycogen (starch) synthase; RXN-7668.c; UDP-glucose-glycogen glucosyltransferase; UDP-glucose:glycogen 4-alpha-D-glucosyltransferase; UDP-glucose:xyloglucan 1,4-beta-D-glucosyltransferase; UDP-glucose:xyloglucan 4-beta-D-glucosyltransferase; UDPG-glycogen synthetase; UDPG-glycogen transglucosylase; glycogen (starch) synthetase; glycogen(starch) synthase; uridine diphosphoglucose-glycogen glucosyltransferase; uridine diphosphoglucose-xyloglucan 4beta-glucosyltransferase; xyloglucan 4-glucosyltransferase; xyloglucan 4beta-D-glucosyltransferase; xyloglucan glucosyltransferase): UDP-GLUCOSE = UDP
- ModelSEED rxn22886 (uridine diphosphoglucose-xyloglucan 4beta-glucosyltransferase; Glycogen (starch) synthase; RXN-12419.g; UDP-glucose-glycogen glucosyltransferase; UDP-glucose:glycogen 4-alpha-D-glucosyltransferase; UDP-glucose:xyloglucan 1,4-beta-D-glucosyltransferase; UDP-glucose:xyloglucan 4-beta-D-glucosyltransferase; UDP-glycogen synthase; UDPG-glycogen synthetase; UDPG-glycogen transglucosylase; glycogen (starch) synthetase; glycogen(starch) synthase; uridine diphosphoglucose-glycogen glucosyltransferase; xyloglucan 4-glucosyltransferase; xyloglucan 4beta-D-glucosyltransferase; xyloglucan glucosyltransferase): UDP-GLUCOSE = UDP
- ModelSEED rxn27510 (Glycogen (starch) synthase; RXN-7668.d; UDP-glucose-glycogen glucosyltransferase; UDP-glucose:glycogen 4-alpha-D-glucosyltransferase; UDP-glucose:xyloglucan 1,4-beta-D-glucosyltransferase; UDP-glucose:xyloglucan 4-beta-D-glucosyltransferase; UDP-glycogen synthase; UDPG-glycogen synthetase; UDPG-glycogen transglucosylase; glycogen (starch) synthetase; glycogen(starch) synthase; uridine diphosphoglucose-glycogen glucosyltransferase; uridine diphosphoglucose-xyloglucan 4beta-glucosyltransferase; xyloglucan 4-glucosyltransferase; xyloglucan 4beta-D-glucosyltransferase; xyloglucan glucosyltransferase): UDP-GLUCOSE = UDP
- ModelSEED rxn37905 (13-BETA-GLUCAN-SYNTHASE-RXN.e; Glycogen (starch) synthase; UDP-glucose-glycogen glucosyltransferase; UDP-glucose:glycogen 4-alpha-D-glucosyltransferase; UDP-glucose:xyloglucan 1,4-beta-D-glucosyltransferase; UDP-glucose:xyloglucan 4-beta-D-glucosyltransferase; UDP-glycogen synthase; UDPG-glycogen synthetase; UDPG-glycogen transglucosylase; glycogen (starch) synthetase; glycogen(starch) synthase; uridine diphosphoglucose-glycogen glucosyltransferase; uridine diphosphoglucose-xyloglucan 4beta-glucosyltransferase; xyloglucan 4-glucosyltransferase; xyloglucan 4beta-D-glucosyltransferase; xyloglucan glucosyltransferase): UDP-GLUCOSE = UDP
- ModelSEED rxn38062 (CELLULOSE-SYNTHASE-UDP-FORMING-RXN.w; Glycogen (starch) synthase; UDP-glucose-glycogen glucosyltransferase; UDP-glucose:glycogen 4-alpha-D-glucosyltransferase; UDP-glucose:xyloglucan 1,4-beta-D-glucosyltransferase; UDP-glucose:xyloglucan 4-beta-D-glucosyltransferase; UDP-glycogen synthase; UDPG-glycogen synthetase; UDPG-glycogen transglucosylase; glycogen (starch) synthetase; glycogen(starch) synthase; uridine diphosphoglucose-glycogen glucosyltransferase; uridine diphosphoglucose-xyloglucan 4beta-glucosyltransferase; xyloglucan 4-glucosyltransferase; xyloglucan 4beta-D-glucosyltransferase; xyloglucan glucosyltransferase): UDP-GLUCOSE = UDP
